Enzyme: galactan endo-beta-1,3-galactanase
EC 3.2.1.181
Class: Hydrolases > Glycosylases > Glycosidases, i.e. enzymes that hydrolyse O- and S-glycosyl compounds
Systematic name: arabinogalactan 3-beta-D-galactanohydrolase
Also called: endo-beta-1,3-galactanase

Reaction
The enzyme specifically hydrolyses beta-1,3-galactan and beta-1,3-galactooligosaccharides

Comment
The enzyme from the fungus Flammulina velutipes (winter mushroom) hydrolyses the beta(1->3) bonds found in type II plant arabinogalactans, which occur in cell walls of dicots and cereals. The enzyme is an endohydrolase, and requires at least 3 contiguous beta-1,3-residues. cf. EC 3.2.1.89, arabinogalactan endo-beta-1,4-galactanase and EC 3.2.1.145, galactan 1,3-beta-galactosidase.

Orthologs
galactan endo-beta-1,3-galactanase (EN3GAL, K20832)

History
EC 3.2.1.181 created 2012

References
Kotake T et al. Endo-beta-1,3-galactanase from winter mushroom Flammulina velutipes. J Biol Chem 286:27848-54 (2011) PMID:21653698
